A biochemical reaction

## Equation
Uroporphyrinogen III <=> Coproporphyrinogen III + 4 CO2

## Compounds
* CO2 (C00011, CO2)
* Uroporphyrinogen III (C01051, C40H44N4O16)
* Coproporphyrinogen III (C03263, C36H44N4O8)

## Substrate-product pairs
* Uroporphyrinogen III / Coproporphyrinogen III (RC00872)

## Pathways
* Porphyrin metabolism (map00860)
* Metabolic pathways (map01100)
* Biosynthesis of secondary metabolites (map01110)
* Biosynthesis of cofactors (map01240)

## Modules
* Heme biosynthesis, plants and bacteria, glutamate => heme (M00121)
* Heme biosynthesis, animals and fungi, glycine => heme (M00868)
* Heme biosynthesis, bacteria, glutamyl-tRNA => coproporphyrin III => heme (M00926)

This reaction is uroporphyrinogen-III carboxy-lyase.
KEGG reaction R03197

## Enzymes
* uroporphyrinogen decarboxylase (EC 4.1.1.37)

## Orthologs
* uroporphyrinogen decarboxylase (hemE, UROD, K01599): human UROD; budding yeast HEM12; Arabidopsis HEME2, HEME1; E. coli hemE

## Cross-references
* RHEA: 19868
